Biosynthetic pathway of dihomomethionine and glucoraphanin in Arabidopsis
Optimization of Engineered Production of the Glucoraphanin Precursor Dihomomethionine in Nicotiana benthamiana. Christoph Crocoll, et al. Front Bioeng Biotechnol. 2016;4:14. PMC4754535, F1

Biosynthetic pathway of dihomomethionine and glucoraphanin in Arabidopsis. Glucoraphanin biosynthesis consists of three steps: methionine conversion to dihomomethionine (DHM) by two cycles in the chain elongation machinery. Followed by DHM conversion into 4-methylthiobutyl glucosinolate (4MTOB) by the core structure pathway, and finally conversion of 4MTOB into 4-methylsulfinyl GLS (4MSOB), commonly known as glucoraphanin. Structures for intermediates of methionine chain elongation are depicted with DHM as the desired intermediate for the formation of glucoraphanin. αKA = α-keto acid, methylthio malate intermediates after condensation (1) and after isomerization (2). n = number of additional methylene groups in the methionine side chain as a result of the condensation reaction in the chain elongation cycle: n = 1 for methionine, n = 2 and n = 3 for intermediates from the first and second side-chain elongation cycle, respectively.
